NmlR - Burkholderia
Burkholderia, RegPrecise 3

Biological process: Carbonyl stress response
Effector: Diamide
Regulator family: MerR
Regulator type: Transcription factor
Regulation mode: activator
Genomes: Burkholderia mallei ATCC 23344 (1 genes); Burkholderia xenovorans LB400 (2 genes); Burkholderia vietnamiensis G4 (2 genes); Burkholderia pseudomallei K96243 (2 genes); Burkholderia cepacia AMMD (2 genes); Burkholderia phymatum STM815 (2 genes); Burkholderia sp. 383 (3 genes)
Most common sites: CTTAGAGTGAACTCTAAC, CTTAGAGTGCACTCTAAG, CTTAGAGTGCACTCGAAG, CTTAGAGTTCACTCGAAG, CTTAAAGTTGACTTTAAA

Regulated gene orthologs, most conserved first:
- nmlR (Carbonyl stress transcriptional regulator, MerR family): 7 of 7 genomes (BMA1374, Bxe_A2371, Bcep1808_1771, BPSL1487, Bamb_1782, Bphy_0943, Bcep18194_A5145)
- pcaC (4-carboxymuconolactone decarboxylase (EC 4.1.1.44)): 6 of 7 genomes (Bxe_A2370, Bcep1808_1770, BPSL1488, Bamb_1781, Bphy_0944, Bcep18194_A5144)
- PF00724 (NADH:flavin oxidoreductase): 1 of 7 genomes (Bcep18194_B2709)
